Felypressin
organism not stated, Comparative Toxicogenomics Database, MeSH D005259

Effects on cell and tissue processes:
- [Prilocaine co-treated with Felypressin] results in decreased leukocyte chemotaxis, in Macrophages (PMID 15032623)
- [Prilocaine co-treated with Felypressin] results in decreased leukocyte chemotaxis, in Neutrophils (PMID 15032623)
- [Prilocaine co-treated with Felypressin] results in decreased macrophage activation, in Macrophages (PMID 15032623)
- [Prilocaine co-treated with Felypressin] results in decreased neutrophil activation, in Neutrophils (PMID 15032623)
